# Harmaline <=> Tetrahydroharmine
KEGG reaction R08486

## Equation
Harmaline <=> Tetrahydroharmine

## Compounds
Harmaline (C06536, C13H14N2O)
Tetrahydroharmine (C09243, C13H16N2O)

## Substrate-product pairs
Harmaline / Tetrahydroharmine (RC02223)

## Pathways
Indole alkaloid biosynthesis (map00901)

## Enzymes
(EC 1.5.-.-)

## Comment
incomplete reaction (unidentified donor)
